3,4,3',4'-tetrachlorobiphenyl
Coturnix japonica, Comparative Toxicogenomics Database, MeSH C028451

3,4,3',4'-tetrachlorobiphenyl results in increased expression of mRNA:
- CYP1A1, CYP1A5 (PMID 23142756)
